plsC, 1-acyl-sn-glycerol-3-phosphate acyltransferase (Escherichia coli K-12)
============================================================

Lipid-related gene in the LIPID MAPS Proteome Database (LMP007682). Gene ID 947496. UniProt P26647.

Synonyms: ECK3009; JW2986; parF
Catalytic Activity: Acyl-[acyl-carrier-protein] + 1-acyl-sn- glycerol 3-phosphate = [acyl-carrier-protein] + 1,2-diacyl-sn- glycerol 3-phosphate.
Catalytic Activity: Acyl-CoA + 1-acyl-sn-glycerol 3-phosphate = CoA + 1,2-diacyl-sn-glycerol 3-phosphate.
Function: Converts lysophosphatidic acid (LPA) into phosphatidic acid by incorporating an acyl moiety at the 2 position. This enzyme can utilize either acyl-CoA or acyl-ACP as the fatty acyl donor. {ECO:0000269 PubMed:2211622}.
Pathway: Phospholipid metabolism; CDP-diacylglycerol biosynthesis; CDP-diacylglycerol from sn-glycerol 3-phosphate: step 2/3.
Similarity: Belongs to the 1-acyl-sn-glycerol-3-phosphate acyltransferase family. {ECO:0000305}.
Subcellular Location: Cell inner membrane {ECO:0000269 PubMed:1557036}; Peripheral membrane protein {ECO:0000269 PubMed:1557036}.
KEGG pathways: Glycerolipid metabolism; Glycerophospholipid metabolism; Metabolic pathways
BioCyc pathways: CDP-diacylglycerol biosynthesis I; CDP-diacylglycerol biosynthesis II; phosphatidylglycerol biosynthesis II (non-plastidic); phosphatidylglycerol biosynthesis I (plastidic); phospholipid biosynthesis I
GO function: 1-acylglycerol-3-phosphate O-acyltransferase activity (IMP)
GO process: CDP-diacylglycerol biosynthetic process (IEA); glycerophospholipid biosynthetic process (IMP)
GO component: plasma membrane (IDA)
Domains: 1-acyl-sn-glycerol-3-phosphate acyltransferase; Phospholipid/glycerol acyltransferase